Feist2006_methanogenesis_OptiMethanol (BioModels BIOMD0000001098): Reactions with no subsystem (part 2 of 3)
Organism: Methanosarcina barkeri
602 reactions.

reaction | equation | compartment | EC | gene rule | PMID
UDP-N-acetylglucosamine 1-carboxyvinyltransferase | Phosphoenolpyruvate + UDP-N-acetyl-D-glucosamine => Phosphate + UDP-N-acetyl-3-O- 1-carboxyvinyl -D-glucosamine | cytosol | 2.5.1.7 | - | -
UDP-N-acetylenolpyruvoylglucosamine reductase | H+ + NADPH + UDP-N-acetyl-3-O- 1-carboxyvinyl -D-glucosamine => NADP+ + UDP-N-acetylmuramate | cytosol | 1.3.1.98 | - | -
beta-lysine acetyltransferase | 3S -3 6-Diaminohexanoate + Acetyl-CoA => CoA + H+ + N-epsilon-acetyl-beta-lysine | cytosol | - | - | -
alpha-ketosubmerate:CoA ligase | 2-oxooctanedioic acid + Acetyl-CoA + H2O => R -Glycerate + Pimeloyl-CoA | cytosol | - | - | -
8-amino-7-oxononanoate synthase | L-Alanine + H+ + Pimeloyl-CoA <=> 8-Amino-7-oxononanoate + CO2 + CoA | cytosol | 2.3.1.47 | - | -
2-isopropylmalate synthase | 3-Methyl-2-oxobutanoate + Acetyl-CoA + H2O => 3-Carboxy-3-hydroxy-4-methylpentanoate + CoA + H+ | cytosol | 2.3.3.13 | - | -
2-isopropylmalate hydratase | 2-Isopropylmaleate + H2O <=> 3-Carboxy-3-hydroxy-4-methylpentanoate | cytosol | 4.2.1.33 | - | -
homoserine O-trans-acetylase | Acetyl-CoA + L-Homoserine <=> O-Acetyl-L-homoserine + CoA | cytosol | 2.3.1.31 | - | -
O-acetylhomoserine thiol -lyase | O-Acetyl-L-homoserine + Hydrogen sulfide => Acetate + H+ + L-Homocysteine | cytosol | 2.5.1.49 | - | -
homocitrate synthase | Acetyl-CoA + 2-Oxoglutarate + H2O => CoA + H+ + 2-Hydroxybutane-1 2 4-tricarboxylate | cytosol | - | - | -
alpha-ketopimelate:CoA ligase | Acetyl-CoA + H2O + 2-oxoheptanedioic acid => R - homo 3citrate + CoA + H+ | cytosol | - | - | -
R - homo 3citrate dehydratase | R - homo 3citrate <=> H2O + cis- homo 3aconitate | cytosol | 4.2.1.114 | - | -
cis- homo 3aconitate hydrolase | H2O + cis- homo 3aconitate <=> - threo-iso homo 3citrate | cytosol | 4.2.1.114 | - | -
threo-iso homo 3citrate dehydrogenase | NAD+ + - threo-iso homo 3citrate => 2-oxooctanedioic acid + CO2 + NADH | cytosol | - | - | -
alpha-ketosubmerate decarboxylase | 2-oxooctanedioic acid + H+ => 7-oxoheptanoic acid + CO2 | cytosol | - | - | -
7-mercaptoheptanoate synthase | 7-oxoheptanoic acid + L-Cysteine + H+ + NADH => 7-mercaptoheptanoic acid + NAD+ + L-Serine | cytosol | - | - | -
7-mercaptoheptanoylthreonine synthase | 7-mercaptoheptanoic acid + ATP + L-Threonine => 7-mercaptoheptanoylthreonine + ADP + H+ + Phosphate | cytosol | - | - | -
coenzyme b synthatse | 7-mercaptoheptanoylthreonine + ATP => ADP + coenzyme b + H+ | cytosol | 2.7.1.- | - | -
glycine hydroxymethyltransferase | L-Serine + 5 6 7 8-Tetrahydrofolate => Glycine + H2O + 5 10-Methylenetetrahydrofolate | cytosol | - | - | -
phosphoribosylglycinamide synthase | ATP + Glycine + 5-Phospho-beta-D-ribosylamine <=> ADP + N1- 5-Phospho-D-ribosyl glycinamide + H+ + Phosphate | cytosol | 6.3.4.13 | - | -
Threonine Aldolase | L-Threonine <=> Acetaldehyde + Glycine | cytosol | - | - | -
alcohol dehydrogenase ethanol NADP | Ethanol + NADP+ <=> Acetaldehyde + H+ + NADPH | cytosol | 1.1.1.1, 1.1.1.184, 1.1.1.2 | - | -
aldehyde dehydrogenase acetaldehyde NAD | Acetaldehyde + H2O + NAD+ => Acetate + 2 H+ + NADH | cytosol | 1.2.1.3, 1.2.1.5 | - | -
Glycyl-tRNA synthetase | ATP + Glycine + tRNA Gly => AMP + Glycyl-tRNA Gly + Diphosphate | cytosol | 6.1.1.14 | - | -
3-methyl-2-oxobutanoate hydroxymethyltransferase | 3-Methyl-2-oxobutanoate + H2O + 5 10-Methylenetetrahydrofolate => 2-Dehydropantoate + 5 6 7 8-Tetrahydrofolate | cytosol | 2.1.2.11 | - | -
2-dehydropantoate 2-reductase | 2-Dehydropantoate + H+ + NADPH => NADP+ + R -Pantoate | cytosol | 1.1.1.169 | - | -
pantothenate synthase | beta-Alanine + ATP + R -Pantoate => AMP + H+ + R -Pantothenate + Diphosphate | cytosol | 6.3.2.1 | - | -
pantothenate kinase | ATP + R -Pantothenate => D-4 -Phosphopantothenate + ADP + H+ | cytosol | 2.7.1.33 | - | -
phosphopantothenate-cysteine ligase | D-4 -Phosphopantothenate + CTP + L-Cysteine => N- R -4-Phosphopantothenoyl -L-cysteine + CMP + H+ + Diphosphate | cytosol | 6.3.2.5 | - | -
phosphopantothenoylcysteine decarboxylase | N- R -4-Phosphopantothenoyl -L-cysteine + H+ => CO2 + Pantetheine 4 -phosphate | cytosol | 4.1.1.36 | - | -
pantetheine-phosphate adenylyltransferase | ATP + H+ + Pantetheine 4 -phosphate => Dephospho-CoA + Diphosphate | cytosol | 2.7.7.3 | - | -
dephospho-CoA kinase | ATP + Dephospho-CoA => ADP + CoA + H+ | cytosol | 2.7.1.24 | - | -
phosphoribosylaminoimidazolecarboxamide formyltransferase | 10-Formyltetrahydrofolate + 5-Amino-1- 5-Phospho-D-ribosyl imidazole-4-carboxamide <=> 5-Formamido-1- 5-phospho-D-ribosyl imidazole-4-carboxamide + 5 6 7 8-Tetrahydrofolate | cytosol | 2.1.2.3 | - | -
IMP cyclohydrolase | H2O + IMP <=> 5-Formamido-1- 5-phospho-D-ribosyl imidazole-4-carboxamide | cytosol | 2.1.2.3, 3.5.4.10 | - | -
methylenetetrahydrofolate dehydrogenase NAD | 5 10-Methylenetetrahydrofolate + NAD+ => 5 10-Methenyltetrahydrofolate + NADH | cytosol | 1.5.1.15 | - | -
methenyltetrahydrofolate cyclohydrolase | H2O + 5 10-Methenyltetrahydrofolate <=> 10-Formyltetrahydrofolate + H+ | cytosol | 1.5.1.15, 3.5.4.9 | - | -
Methionyl-tRNA formyltransferase | 10-Formyltetrahydrofolate + L-Methionyl-tRNA Met => N-Formylmethionyl-tRNA + H+ + 5 6 7 8-Tetrahydrofolate | cytosol | 2.1.2.9 | - | -
5 10-methylenetetrahydrofolatereductase NADPH | 2 H+ + 5 10-Methylenetetrahydrofolate + NADPH => 5-Methyltetrahydrofolate + NADP+ | cytosol | 1.5.1.20 | - | -
thymidylate synthase | dUMP + 5 10-Methylenetetrahydrofolate => 7 8-Dihydrofolate + dTMP | cytosol | 2.1.1.45 | - | -
dTMP kinase | ATP + dTMP <=> ADP + dTDP | cytosol | 2.7.4.12, 2.7.4.13, 2.7.4.9 | - | -
nucleoside-diphosphate kinase ATP:dTDP | ATP + dTDP <=> ADP + dTTP | cytosol | 2.7.4.6 | - | -
glucose-1-phosphate thymidylyltransferase | dTTP + D-Glucose 1-phosphate + H+ => dTDPglucose + Diphosphate | cytosol | 2.7.7.24 | - | -
dTDPglucose 4 6-dehydratase | dTDPglucose => dTDP-4-dehydro-6-deoxy-D-glucose + H2O | cytosol | 4.2.1.46 | - | -
dTDP-4-dehydrorhamnose 3 5-epimerase | dTDP-4-dehydro-6-deoxy-D-glucose => dTDP-4-dehydro-6-deoxy-L-mannose | cytosol | 5.1.3.13 | - | -
dTDP-4-dehydrorhamnose reductase | dTDP-4-dehydro-6-deoxy-L-mannose + H+ + NADPH => dTDP-L-rhamnose + NADP+ | cytosol | 1.1.1.133 | - | -
nucleoside-triphosphatase dTTP | dTTP + H2O => dTDP + H+ + Phosphate | cytosol | 3.6.1.39, 3.6.1.5 | - | -
serine O-acetyltransferase | Acetyl-CoA + L-Serine <=> O-Acetyl-L-serine + CoA | cytosol | 2.3.1.30 | - | -
tryptophan synthase indoleglycerol phosphate | C - 3-Indolyl -glycerol 3-phosphate + L-Serine => Glyceraldehyde 3-phosphate + H2O + L-Tryptophan | cytosol | 4.2.1.20 | - | -
fructose-bisphosphate aldolase | D-Fructose 1 6-bisphosphate <=> Dihydroxyacetone phosphate + Glyceraldehyde 3-phosphate | cytosol | 4.1.2.13 | - | -
quinolinate synthase | Dihydroxyacetone phosphate + Iminoaspartate => 2 H2O + Phosphate + Quinolinate | cytosol | 2.5.1.72 | - | -
L-fuculose 1-phosphate aldolase | L-Fuculose 1-phosphate <=> Dihydroxyacetone phosphate + L-Lactaldehyde | cytosol | 4.1.2.17 | - | -
alkaline phosphatase | Dihydroxyacetone phosphate + H2O => Dihydroxyacetone + Phosphate | cytosol | 3.1.3, 3.1.3.1, 3.1.3.2 | - | -
triose-phosphate isomerase | Dihydroxyacetone phosphate <=> Glyceraldehyde 3-phosphate | cytosol | 5.3.1.1 | - | -
_transketolase | alpha-D-Ribose 5-phosphate + D-Xylulose 5-phosphate <=> Glyceraldehyde 3-phosphate + Sedoheptulose 7-phosphate | cytosol | 2.2.1.1 | - | -
_transketolase | D-Erythrose 4-phosphate + D-Xylulose 5-phosphate <=> D-Fructose 6-phosphate + Glyceraldehyde 3-phosphate | cytosol | 2.2.1.1 | - | -
mannose-6-phosphate isomerase | D-Mannose 6-phosphate <=> D-Fructose 6-phosphate | cytosol | 5.3.1.8 | - | -
ADP-specific phosphofructokinase | ADP + D-Fructose 6-phosphate => AMP + D-Fructose 1 6-bisphosphate + H+ | cytosol | - | - | -
_fructose-bisphosphatase | D-Fructose 1 6-bisphosphate + H2O => D-Fructose 6-phosphate + Phosphate | cytosol | 3.1.3.11 | - | -
glucose-6-phosphate isomerase | D-Glucose 6-phosphate <=> D-Fructose 6-phosphate | cytosol | 5.3.1.9 | - | -
glutamine-fructose-6-phosphate transaminase | D-Fructose 6-phosphate + L-Glutamine => D-Glucosamine 6-phosphate + L-Glutamate | cytosol | 2.6.1.16 | - | -
phosphoglucosamine mutase | D-Glucosamine 1-phosphate <=> D-Glucosamine 6-phosphate | cytosol | 5.4.2.10 | - | -
tetrahydromethanopterin glutamate lyase ATP | ATP + L-Glutamate + 5 6 7 8-tetrahydromethanopterin => ADP + H+ + tetrahydrosarcinapterin + Phosphate | cytosol | - | - | -
formylmethanofuran:H4SPT N-formyltransferase b | formylmethanofuran b + H+ + tetrahydrosarcinapterin <=> formyltetrahydrosarcinapterin + methanofuran b | cytosol | - | - | -
Methenyl-H4SPt cyclohydrolase | formyltetrahydrosarcinapterin + H+ <=> H2O + methenyl-tetrahydrosarcinapterin | cytosol | - | - | -
histidinol-phosphate transaminase | L-Glutamate + 3- Imidazol-4-yl -2-oxopropyl phosphate => 2-Oxoglutarate + L-Histidinol phosphate | cytosol | 2.6.1.9 | - | -
S -alpha-hydroxyglutarate dehydrogenase | S -2-Hydroxyglutarate + NAD+ <=> 2-Oxoglutarate + H+ + NADH | cytosol | 1.1.1.272, 1.1.1.399, 1.1.1. | - | -
4-aminobutyrate transaminase | 4-Aminobutanoate + 2-Oxoglutarate => L-Glutamate + Succinic semialdehyde | cytosol | 2.6.1.19 | - | -
glutamine synthetase | ATP + L-Glutamate + Ammonium => ADP + L-Glutamine + H+ + Phosphate | cytosol | 6.3.1.2 | - | -
Imidazole-glycerol-3-phosphate synthase | L-Glutamine + 5- 5-phospho-1-deoxyribulos-1-ylamino methylideneamino -1- 5-phosphoribosyl imidazole-4-carboxamide => 5-Amino-1- 5-Phospho-D-ribosyl imidazole-4-carboxamide + D-erythro-1- Imidazol-4-yl glycerol 3-phosphate + L-Glutamate + H+ | cytosol | 2.4.2.-, 4.1.3.-, 4.3.2. | - | -
imidazoleglycerol-phosphate dehydratase | D-erythro-1- Imidazol-4-yl glycerol 3-phosphate => H2O + 3- Imidazol-4-yl -2-oxopropyl phosphate | cytosol | 4.2.1.19 | - | -
Glutamate Decarboxylase | L-Glutamate + H+ => 4-Aminobutanoate + CO2 | cytosol | 4.1.1.15 | - | -
tetrahydromethanopterin glutamate lyase GTP | L-Glutamate + GTP + 5 6 7 8-tetrahydromethanopterin => GDP + H+ + tetrahydrosarcinapterin + Phosphate | cytosol | - | - | -
phosphoserine transaminase | 3-Phosphohydroxypyruvate + L-Glutamate => 2-Oxoglutarate + O-Phospho-L-serine | cytosol | 2.6.1.52 | - | -
glutamate dehydrogenase NADP | 2-Oxoglutarate + H+ + NADPH + Ammonium => L-Glutamate + H2O + NADP+ | cytosol | - | - | -
glutamate dehydrogenase NAD | L-Glutamate + H2O + NAD+ => 2-Oxoglutarate + H+ + NADH + Ammonium | cytosol | 1.4.1.2, 1.4.1.3, 1.4.1.4 | - | -
valine transaminase | 2-Oxoglutarate + L-Valine <=> 3-Methyl-2-oxobutanoate + L-Glutamate | cytosol | 2.6.1.42, 2.6.1.6 | - | -
tryptophan transaminase | 2-Oxoglutarate + L-Tryptophan <=> L-Glutamate + Indolepyruvate | cytosol | 2.6.1.27 | - | -
acetylornithine transaminase | N2-Acetyl-L-ornithine + 2-Oxoglutarate <=> N-Acetyl-L-glutamate 5-semialdehyde + L-Glutamate | cytosol | 2.6.1.11 | - | -
indolepyruvate ferredoxin oxidoreductase | CoA + 2 ferredoxin oxidized 2 4Fe-4S + Indolepyruvate <=> CO2 + 2 ferredoxin reduced 2 4Fe-4S + H+ + S-2- indol-3-yl acetyl-CoA | cytosol | - | - | -
pyruvate synthase | 2-Oxobutanoate + CoA + 2 ferredoxin oxidized 2 4Fe-4S <=> CO2 + 2 ferredoxin reduced 2 4Fe-4S + H+ + Propanoyl-CoA | cytosol | - | - | -
_nitrogenase | 32 ATP + 8 ferredoxin reduced 2 4Fe-4S + 32 H2O + nitrogen => 32 ADP + 8 ferredoxin oxidized 2 4Fe-4S + 6 H+ + H2 + 2 Ammonium + 32 Phosphate | cytosol | - | - | -
carbon monoxide dehydrogenase / acetyl-CoA synthase 2 | Carbon monoxide + 2 ferredoxin oxidized 2 4Fe-4S + H2O => CO2 + 2 ferredoxin reduced 2 4Fe-4S + 2 H+ | cytosol | - | - | -
thiosulfate reductase | H2 + Thiosulfate => Hydrogen sulfide + Sulfite | cytosol | - | - | -
phosphosulfolactate synthase | H+ + Phosphoenolpyruvate + Sulfite => L-sulfolactyl phosphate | cytosol | - | - | -
2-phosphosulfolactate phosphatase | H2O + L-sulfolactyl phosphate => Phosphate + L-sulfolactate | cytosol | - | - | -
L-sulfolactate dehydrogenase NAD+ | NAD+ + L-sulfolactate => 3-Sulfopyruvate + H+ + NADH | cytosol | 1.1.1.310 | - | -
sulfopyruvate decarboxylase | 3-Sulfopyruvate + H+ => 2-sulfoacetaldehyde + CO2 | cytosol | 4.1.1.79 | - | -
L-sulfolactate dehydrogenase NAD+ irreversible other direction | 3-Sulfopyruvate + H+ + NADH => NAD+ + L-sulfolactate | cytosol | 1.1.1.310 | - | - Closed in the default model.
L-sulfolactate dehydrogenase NADP+ | NADP+ + L-sulfolactate => 3-Sulfopyruvate + H+ + NADPH | cytosol | 1.1.1.272 | - | -
acetate-CoA ligase ADP-forming | ATP + CoA + Propionate n-C3:0 <=> ADP + Phosphate + Propanoyl-CoA | cytosol | - | - | -
alpha-ketoglutarate:CoA ligase | Acetyl-CoA + 2-Oxoglutarate => CoA + H+ + trans-homoaconitate | cytosol | 4.1.3 | - | -
trans-homoaconitate hydrolase | H2O + trans-homoaconitate <=> S-homocitrate | cytosol | - | - | -
S -homocitrate dehydratase | S-homocitrate <=> H2O + cis-homoaconitate | cytosol | - | - | -
cis-homoaconitate hydrolase | H2O + cis-homoaconitate <=> threo-isohomocitrate | cytosol | - | - | -
threo-isohomocitrate dehydrogenase | threo-isohomocitrate + NAD+ => CO2 + NADH + 2-oxohexanedioic acid | cytosol | - | - | -
alpha-ketoadipate:CoA ligase | Acetyl-CoA + H2O + 2-oxohexanedioic acid => R - homo 2citrate + CoA + H+ | cytosol | - | - | -
R - homo 2citrate dehydratase | R - homo 2citrate <=> cis- homo 2aconitate + H2O | cytosol | 4.2.1.114 | - | -
cis- homo 2aconitate hydrolase | cis- homo 2aconitate + H2O <=> - threo-iso homo 2citrate | cytosol | 4.2.1.114 | - | -
threo-iso homo 2citrate dehydrogenase | NAD+ + - threo-iso homo 2citrate => CO2 + NADH + 2-oxoheptanedioic acid | cytosol | - | - | -
phosphoserine phosphatase L-serine | H2O + O-Phospho-L-serine => Phosphate + L-Serine | cytosol | 3.1.3.3 | - | -
tryptophan synthase indole | Indole + L-Serine => H2O + L-Tryptophan | cytosol | 4.2.1.122, 4.2.1.20 | - | -
Tryptophanyl-tRNA synthetase | ATP + tRNA Trp + L-Tryptophan => AMP + Diphosphate + L-Tryptophanyl-tRNA Trp | cytosol | 6.1.1.2 | - | -
Seryl-tRNA synthetase | ATP + L-Serine + tRNA Ser => AMP + Diphosphate + L-Seryl-tRNA Ser | cytosol | 6.1.1.11 | - | -
Cob II yrinate a c-diamide synthase glutamine-hydrolysing | 2 ATP + Cobyrinate + 2 L-Glutamine + H2O => 2 ADP + Cob II yrinate a c diamide + 2 L-Glutamate + H+ + Diphosphate | cytosol | - | - | -
cob II yrinic acid a c-diamide reductase | 2 Cob II yrinate a c diamide + NADH => 2 Cob I yrinate a c diamide + H+ + NAD+ | cytosol | - | - | -
cob I yrinic acid a c-diamide adenosyltransferase | ATP + Cob I yrinate a c diamide + H+ => Adenosyl cobyrinate diamide + Inorganic triphosphate | cytosol | 2.5.1.17 | - | -
adenosylcobyric acid synthase glutamine-hydrolysing | Adenosyl cobyrinate diamide + 4 ATP + 4 L-Glutamine + 4 H2O => adenosyl-cobyric acid + 4 ADP + 4 L-Glutamate + 4 H+ + 4 Phosphate | cytosol | 6.3.5.10 | - | -
adenosylcobinamide-phosphate synthase | adenosyl-cobyric acid + D-1-Aminopropan-2-ol O-phosphate + ATP => Adenosyl cobinamide phosphate + ADP + H+ + Phosphate | cytosol | 6.3.1.10 | - | -
Adenosyl cobinamide phosphate guanyltransferase | Adenosyl cobinamide phosphate + GTP + H+ => Adenosine-GDP-cobinamide + Diphosphate | cytosol | 2.7.7.62 | - | -
Adenosylcobalamin 5 -phosphate synthase | Adenosine-GDP-cobinamide + N1- alpha-D-ribosyl -5-hydroxybenzimidazole => Adenosylcobalamin-HBI + GMP + H+ | cytosol | - | - | -
Cobinamide adenyltransferase | ATP + Cobinamide + H+ <=> Adenosyl cobinamide + Inorganic triphosphate | cytosol | 2.5.1.17 | - | -
Adenosyl cobinamide amidohydrolase | Adenosyl cobinamide + H2O => adenosyl-cobyric acid + 1-Aminopropan-2-ol | cytosol | 3.5.1.90 | - | -
aminopropanol phosphorylase | 1-Aminopropan-2-ol + ATP => ADP + D-1-Aminopropan-2-ol O-phosphate + H+ | cytosol | - | - | -
adenylate kinase Inorganic triphosphate | AMP + Inorganic triphosphate <=> ADP + Diphosphate | cytosol | 2.7.4.3 | - | -
glutamine phosphoribosyldiphosphate amidotransferase | L-Glutamine + H2O + 5-Phospho-alpha-D-ribose 1-diphosphate => L-Glutamate + Diphosphate + 5-Phospho-beta-D-ribosylamine | cytosol | 2.4.2.14 | - | -
asparagine synthase glutamine-hydrolysing | L-Aspartate + ATP + L-Glutamine + H2O => AMP + L-Asparagine + L-Glutamate + H+ + Diphosphate | cytosol | 6.3.5.4 | - | -
_L-asparaginase | L-Asparagine + H2O => L-Aspartate + Ammonium | cytosol | 3.5.1.1, 3.5.1.38, 3.5.5.4 | - | -
Aspartyl-tRNA synthetase | L-Aspartate + ATP + tRNA Asp => AMP + L-Aspartyl-tRNA Asp + Diphosphate | cytosol | 6.1.1.12, 6.1.1.23 | - | -
aspartate carbamoyltransferase | L-Aspartate + Carbamoyl phosphate => N-Carbamoyl-L-aspartate + H+ + Phosphate | cytosol | 2.1.3.2 | - | -
_dihydroorotase | S -Dihydroorotate + H2O <=> N-Carbamoyl-L-aspartate + H+ | cytosol | 3.5.2.3 | - | -
aspartate 1-decarboxylase | L-Aspartate + H+ => beta-Alanine + CO2 | cytosol | 4.1.1.11, 4.1.1.15 | - | -
Nalpha- beta-alanyl -L-histidine hydrolase | L-Carnosine + H2O <=> beta-Alanine + L-Histidine | cytosol | - | - | -
Histidyl-tRNA synthetase | ATP + L-Histidine + tRNA His => AMP + L-Histidyl-tRNA His + Diphosphate | cytosol | 6.1.1.21 | - | -
histidine decarboxylase | H+ + L-Histidine => CO2 + Histamine | cytosol | 4.1.1.22, 4.1.1.28 | - | -
phosphoribosylaminoimidazolesuccinocarboxamide synthase | 5-amino-1- 5-phospho-D-ribosyl imidazole-4-carboxylate + L-Aspartate + ATP <=> S -2- 5-Amino-1- 5-phospho-D-ribosyl imidazole-4-carboxamido succinate + ADP + H+ + Phosphate | cytosol | - | - | -
adenylosuccinate lyase | S -2- 5-Amino-1- 5-phospho-D-ribosyl imidazole-4-carboxamido succinate => 5-Amino-1- 5-Phospho-D-ribosyl imidazole-4-carboxamide + Fumarate | cytosol | - | - | -
aspartate kinase irreversible | L-Aspartate + ATP => 4-Phospho-L-aspartate + ADP | cytosol | - | - | -
aspartate-semialdehyde dehydrogenase irreversible | 4-Phospho-L-aspartate + H+ + NADPH => L-Aspartate 4-semialdehyde + NADP+ + Phosphate | cytosol | - | - | -
homoserine dehydrogenase NADPH | L-Homoserine + NADP+ <=> L-Aspartate 4-semialdehyde + H+ + NADPH | cytosol | 1.1.1.3 | - | -
dihydrodipicolinate synthase | L-Aspartate 4-semialdehyde + Pyruvate => 2 3-Dihydrodipicolinate + H+ + 2 H2O | cytosol | - | - | -
dihydrodipicolinate reductase NADPH | 2 3-Dihydrodipicolinate + H+ + NADPH => NADP+ + 2 3 4 5-Tetrahydrodipicolinate | cytosol | 1.3.1.26 | - | -
diaminopimelate dehydrogenase | 2 H+ + NADPH + Ammonium + 2 3 4 5-Tetrahydrodipicolinate => meso-2 6-Diaminoheptanedioate + NADP+ | cytosol | - | - | -
diaminopimelate decarboxylase | meso-2 6-Diaminoheptanedioate + H+ => CO2 + L-Lysine | cytosol | 4.1.1.20 | - | -
Lysyl-tRNA synthetase | ATP + L-Lysine + tRNA Lys => AMP + L-Lysine-tRNA Lys + Diphosphate | cytosol | 6.1.1.6 | - | -
lysine 2 3-aminomutase | L-Lysine <=> 3S -3 6-Diaminohexanoate | cytosol | 5.4.3.2 | - | -
6-deoxy-5-ketomannitol 1-phosphate:L-aspartate semialdehyde ligase | L-Aspartate 4-semialdehyde + 6-deoxy-5-ketomannitol 1-phosphate => 3 7-dideoxy-D-threo-hepto-2-amino-6-ulosonate + Glyceraldehyde 3-phosphate | cytosol | - | - | -
3 7-dideoxy-D-threo-hepto-2 6-diulosonate synthase | 3 7-dideoxy-D-threo-hepto-2-amino-6-ulosonate + H2O + NAD+ => 3 7-dideoxy-D-threo-hepto-2 6-diulosonate + H+ + NADH + Ammonium | cytosol | - | - | -
3-dehydroquinate synthase | 3 7-dideoxy-D-threo-hepto-2 6-diulosonate => 3-Dehydroquinate | cytosol | - | - | -
3-dehydroquinate dehydratase | 3-Dehydroquinate <=> 3-Dehydroshikimate + H2O | cytosol | - | - | -
shikimate dehydrogenase | 3-Dehydroshikimate + H+ + NADPH <=> NADP+ + Shikimate | cytosol | 1.1.1.25, 1.1.1.282 | - | -
shikimate kinase | ATP + Shikimate => ADP + H+ + Shikimate 5-phosphate | cytosol | 2.7.1.71 | - | -
_transaldolase | Glyceraldehyde 3-phosphate + Sedoheptulose 7-phosphate <=> D-Erythrose 4-phosphate + D-Fructose 6-phosphate | cytosol | 2.2.1.2 | - | -
adenylosuccinate synthase | L-Aspartate + GTP + IMP => N6- 1 2-Dicarboxyethyl -AMP + GDP + 2 H+ + Phosphate | cytosol | 6.3.4.4 | - | -
adenylosuccinate lyase | N6- 1 2-Dicarboxyethyl -AMP => AMP + Fumarate | cytosol | - | - | -
CTP synthase glutamine | ATP + L-Glutamine + H2O + UTP => ADP + CTP + L-Glutamate + 2 H+ + Phosphate | cytosol | 6.3.4.2 | - | -
nucleoside-diphosphate kinase ATP:CDP | ATP + CDP <=> ADP + CTP | cytosol | 2.7.4.6 | - | -
nucleoside-triphosphatase CTP | CTP + H2O => CDP + H+ + Phosphate | cytosol | 3.6.1.15, 3.6.1.5 | - | -
ribonucleoside-diphosphate reductase CDP | CDP + Reduced thioredoxin => dCDP + H2O + Oxidized thioredoxin | cytosol | 1.17.4.1 | - | -
nucleoside-diphosphate kinase ATP:dCDP | ATP + dCDP <=> ADP + dCTP | cytosol | 2.7.4.6 | - | -
dCTP deaminase | dCTP + H+ + H2O => dUTP + Ammonium | cytosol | 3.5.4.13 | - | -
nucleoside-diphosphate kinase ATP:dUDP | ATP + dUDP <=> ADP + dUTP | cytosol | 2.7.4.6 | - | -
nucleoside-triphosphatase dUTP | dUTP + H2O => dUDP + H+ + Phosphate | cytosol | 3.6.1.15, 3.6.1.39 | - | -
uridylate kinase dUMP | ATP + dUMP <=> ADP + dUDP | cytosol | 2.7.4.13, 2.7.4.4, 2.7.4.9 | - | -
nucleoside-triphosphatase dCTP | dCTP + H2O => dCDP + H+ + Phosphate | cytosol | 3.6.1.15 | - | -
cytidylate kinase dCMP | ATP + dCMP <=> ADP + dCDP | cytosol | 2.7.4.13, 2.7.4.14, 2.7.4.25 | - | -
thioredoxin reductase NADPH | H+ + NADPH + Oxidized thioredoxin => NADP+ + Reduced thioredoxin | cytosol | 1.6.4.5, 1.8.1.9 | - | -
ribonucleoside-diphosphate reductase ADP | ADP + Reduced thioredoxin => dADP + H2O + Oxidized thioredoxin | cytosol | 1.17.4.1 | - | -
nucleoside-diphosphate kinase ATP:dADP | ATP + dADP <=> ADP + dATP | cytosol | 2.7.4.6 | - | -
adenylate kinase d form | dAMP + dATP <=> 2 dADP | cytosol | - | - | -
deoxyadenylate kinase | ATP + dAMP <=> ADP + dADP | cytosol | 2.7.4.11, 2.7.4.13, 2.7.4.3 | - | -
nucleoside-triphosphatase dATP | dATP + H2O => dADP + H+ + Phosphate | cytosol | - | - | -
ribonucleoside-diphosphate reductase GDP | GDP + Reduced thioredoxin => dGDP + H2O + Oxidized thioredoxin | cytosol | 1.17.4.1 | - | -
nucleoside-diphosphate kinase ATP:dGDP | ATP + dGDP <=> ADP + dGTP | cytosol | 2.7.4.6 | - | -
nucleoside-triphosphatase dGTP | dGTP + H2O => dGDP + H+ + Phosphate | cytosol | 3.6.1, 3.6.1.15 | - | -
ribonucleoside-diphosphate reductase UDP | Reduced thioredoxin + UDP => dUDP + H2O + Oxidized thioredoxin | cytosol | 1.17.4.1 | - | -
phosphoadenylyl-sulfate reductase thioredoxin | 3 -Phosphoadenylyl sulfate + Reduced thioredoxin => 2 H+ + Adenosine 3 5 -bisphosphate + Sulfite + Oxidized thioredoxin | cytosol | 1.8.4.8 | - | -
ribonucleoside-triphosphate reductase ATP | ATP + Reduced thioredoxin => dATP + H2O + Oxidized thioredoxin | cytosol | 1.17.4.2 | - | -
ribonucleoside-triphosphate reductase GTP | GTP + Reduced thioredoxin => dGTP + H2O + Oxidized thioredoxin | cytosol | 1.17.4.2 | - | -
ribonucleoside-triphosphate reductase CTP | CTP + Reduced thioredoxin => dCTP + H2O + Oxidized thioredoxin | cytosol | 1.17.4.2 | - | -
ribonucleoside-triphosphate reductase UTP | Reduced thioredoxin + UTP => dUTP + H2O + Oxidized thioredoxin | cytosol | 1.17.4.2 | - | -
cytidylate kinase CMP | ATP + CMP <=> ADP + CDP | cytosol | 2.7.4.14, 2.7.4.25 | - | -
coenzyme F430 precursor synthase 1 aminase | 2 ATP + dihydrosirohydrochlorin + 2 L-Glutamine + 2 H2O + nickel => 2 ADP + coenzyme F390 precursor 1 + 2 L-Glutamate + 5 H+ + 2 Phosphate | cytosol | - | - | -
coenzyme F430 precursor synthase 2 reduction | coenzyme F390 precursor 1 + 2 H+ + NADH => coenzyme F430 precursor 2 + NAD+ | cytosol | - | - | -
coenzyme F430 precursor synthase 3 reduction | coenzyme F430 precursor 2 + H+ + NADH => coenzyme f430 precursor 3 + NAD+ | cytosol | - | - | -
coenzyme F430 precursor synthase 4 cyclization | coenzyme f430 precursor 3 => 15 17-seco-F430-17-acid | cytosol | - | - | -
coenzyme F430 precursor synthase 5 cyclization | H+ + 15 17-seco-F430-17-acid => coenzyme F430 + H2O | cytosol | - | - | -
carbamoyl-phosphate synthase glutamine-hydrolysing | 2 ATP + L-Glutamine + H2O + Bicarbonate => 2 ADP + Carbamoyl phosphate + L-Glutamate + 2 H+ + Phosphate | cytosol | 6.3.5.5 | - | -
anthranilate synthase | chorismate + L-Glutamine => Anthranilate + L-Glutamate + H+ + Pyruvate | cytosol | 4.1.3.27 | - | -
anthranilate phosphoribosyltransferase | Anthranilate + 5-Phospho-alpha-D-ribose 1-diphosphate => Diphosphate + N- 5-Phospho-D-ribosyl anthranilate | cytosol | 2.4.2.18 | - | -
phosphoribosylanthranilate isomerase irreversible | N- 5-Phospho-D-ribosyl anthranilate => 1- 2-Carboxyphenylamino -1-deoxy-D-ribulose 5-phosphate | cytosol | 5.3.1.24 | - | -
indole-3-glycerol-phosphate synthase | 1- 2-Carboxyphenylamino -1-deoxy-D-ribulose 5-phosphate + H+ => C - 3-Indolyl -glycerol 3-phosphate + CO2 + H2O | cytosol | 4.1.1.48 | - | -
tryptophan synthase indoleglycerol phosphate | C - 3-Indolyl -glycerol 3-phosphate => Glyceraldehyde 3-phosphate + Indole | cytosol | 4.1.2.8, 4.2.1.20 | - | -
phosphoenolpyruvate synthase | ATP + H2O + Pyruvate => AMP + 2 H+ + Phosphoenolpyruvate + Phosphate | cytosol | 2.7.9.2 | - | -
pyruvate kinase | ADP + H+ + Phosphoenolpyruvate => ATP + Pyruvate | cytosol | 2.7.1.40 | - | -
acetolactate synthase | H+ + 2 Pyruvate => S -2-Acetolactate + CO2 | cytosol | 2.2.1.6 | - | -
acetolactate decarboxylase | S -2-Acetolactate + H+ => R -Acetoin + CO2 | cytosol | 4.1.1.5 | - | -
ketol-acid reductoisomerase 2 3-dihydroxy-3-methylbutanoate | R -2 3-Dihydroxy-3-methylbutanoate + NADP+ <=> S -2-Acetolactate + H+ + NADPH | cytosol | 1.1.1.383, 1.1.1.86 | - | -
pyruvate decarboxylase | H+ + Pyruvate => Acetaldehyde + CO2 | cytosol | 4.1.1.1 | - | -
2-aceto-2-hydroxybutanoate synthase | 2-Oxobutanoate + H+ + Pyruvate => S -2-Aceto-2-hydroxybutanoate + CO2 | cytosol | 2.2.1.6 | - | -
ketol-acid reductoisomerase 2-Acetolactate | S -2-Aceto-2-hydroxybutanoate + H+ + NADPH <=> R -2 3-Dihydroxy-3-methylpentanoate + NADP+ | cytosol | 1.1.1.86 | - | -
Dihydroxy-acid dehydratase 2 3-dihydroxy-3-methylpentanoate | R -2 3-Dihydroxy-3-methylpentanoate => S -3-Methyl-2-oxopentanoate + H2O | cytosol | 4.2.1.9 | - | -
pyruvate carboxylase | ATP + Bicarbonate + Pyruvate => ADP + H+ + Oxaloacetate + Phosphate | cytosol | 6.4.1.1 | - | -
malate dehydrogenase other direction | H+ + NADH + Oxaloacetate => L-Malate + NAD+ | cytosol | 1.1.1.299, 1.1.1.37 | - | - Closed in the default model.
malate dehydrogenase NADP+ | L-Malate + NADP+ => H+ + NADPH + Oxaloacetate | cytosol | 1.1.1.299, 1.1.1.82 | - | -
succinate-semialdehyde dehydrogenase NAD | H2O + NAD+ + Succinic semialdehyde => 2 H+ + NADH + Succinate | cytosol | 1.2.1.16, 1.2.1.24 | - | -
succinate-semialdehyde dehydrogenase NADP | H2O + NADP+ + Succinic semialdehyde => 2 H+ + NADPH + Succinate | cytosol | 1.2.1.16, 1.2.1.79 | - | -
_histidinol-phosphatase | H2O + L-Histidinol phosphate => L-Histidinol + Phosphate | cytosol | 3.1.3.15 | - | -
histidinol dehydrogenase | H2O + L-Histidinol + 2 NAD+ => 3 H+ + L-Histidine + 2 NADH | cytosol | 1.1.1.23 | - | -
fructose-bisphosphate oxidase | D-Fructose 1 6-bisphosphate + NAD+ => 4-ketofructose 1 6-bisphosphate + H+ + NADH | cytosol | - | - | -
4-ketofructose 1 6-bisphosphate phosphatase | 4-ketofructose 1 6-bisphosphate => 4 5-diketo-6-deoxyfructose 1-phosphate + Phosphate | cytosol | - | - | -
6-deoxy-5-ketofructose 1-phosphate synthase | 4 5-diketo-6-deoxyfructose 1-phosphate + H+ + NADH => 6-deoxy-5-ketofructose 1-phosphate + NAD+ | cytosol | - | - | -